Lipoprotein biosynthesis (diacylglyceryl transfer) in Aquifex aeolicus (strain VF5)

Class: Protein modification

Member: Phosphatidylglycerol--prolipoprotein diacylglyceryl transferase, gene lgt (aq_270), UniProt O66627, EC 2.5.1.145
  L-cysteinyl-[prolipoprotein] + a 1,2-diacyl-sn-glycero-3-phospho-(1'-sn-glycerol) = an S-1,2-diacyl-sn-glyceryl-L-cysteinyl-[prolipoprotein] + sn-glycerol 1-phosphate + H(+) [RHEA:56712]
  Location: Cell inner membrane; Multi-pass membrane protein
  Function: Catalyzes the transfer of the diacylglyceryl group from phosphatidylglycerol to the sulfhydryl group of the N-terminal cysteine of a prolipoprotein, the first step in the formation of mature lipoproteins.
  Evidence for the pathway: by sequence model
